Automatic matches of the figure's words to Homo sapiens gene names (unchecked): GPI, GAPDH, GPT2, PPT1, FAS, DGAT1, PC, LPA

Caption: Transcriptome pattern differs between two oil biosynthesis tissues in oil palm. (A) The ratio of up- to down-regulated genes when compared the transcription level of Tenera against Dura in mesocarp and endosperm. The gene expression level of their respective key stage (2.5 MAF for endosperm, 3.5 MAF for mesocarp) were used to compare. Assumed at least 2 folds change as up- or down-regulated genes. Whole transcriptome and some specific categorized pathways are listed out. Plastid FAS refers to the pathway of fatty acid synthesis in plastid. Noticed that genes of lipid related or plastid FAS are highly upregulated in mesocarp and endosperm of Tenera respectively. (B) Transcripts patterns for enzymes involved in glysolysis reactions for Dura and Tenera. Values in red indicate the fold increase in reads of mesocarp of Tenera to that of Dura at 3.5 MAF. Values in blue indicate the fold increase in reads of endosperm of Tenera to that of Dura at 2.5 MAF. Samples collected from different tissues for Dura, Pisifera and Tenera (#53) were used for transcriptome analysis. Orange arrow indicates the cytosolic glycolytic process is the major carbon flow increased in Tenera compared with Dura both in mesocarp and endosperm, as deduced by the fold increase in reads. Light yellow arrows indicate the major increased cytosol-to-plastid carbon flow for mesocarp. Light blue arrow indicates the major increased cytosol-to-plastid carbon flow for endosperm. (C) Transcripts patterns for enzymes involved in plastidial and extraplasidial reactions for Dura and Tenera. Values in red indicate the fold increase in reads of mesocarp of Tenera to that of Dura at 3.5 MAF. Values in blue indicate the fold increase in reads of endosperm of Tenera to that of Dura at 2.5 MAF. Samples collected from different tissues for Dura, Pisifera and Tenera (#53) were used for transcriptome analysis. Reads for enzymes with multiple isoforms were summed. For details on abbreviations, annotations, and transcriptome levels at each samples, see Dataset S1. 16:0, palmitic acid; 18:0, stearic acid; 18:1, oleic acid, 18:2, Linoleic acid; 18:3, linolenic acid. For details on abbreviations, annotations, and transcription levels at each stage, see Supplemental Dataset .
Paper: Transcriptome and functional analysis reveals hybrid vigor for oil biosynthesis in oil palm. Jingjing Jin, et al. Sci Rep. 2017;7:439. PMC5428490, F2
Pathway figure: Transcriptome pattern differs between two oil biosynthesis tissues in oil palm
